Aflatoxin B1 diol (cpd20842) in ModelSEED biochemistry

formula C17H14O8, charge 0, mass 346.0; SMILES COc1cc2c(c3oc(=O)c4c(c13)CCC4=O)[C@H]1[C@@H](O2)O[C@@H](O)[C@@H]1O; InChIKey JRZBEIPOZPNWID-KFZJALRRSA-N

Synonyms: Aflatoxin B1-2,3-dihydrodiol

KEGG C19588

Formed in:
- Aflatoxin B1 dialdehyde => Aflatoxin B1 diol (rxn16248)
Consumed in:
- Aflatoxin B1 diol => H2O + Aflatoxin B1-exo-8,9-epoxide (rxn16247, EC 3.3.2.9)